enabled by Spata13 Mmus PMID:31816150
GO-CAM causal activity model. Organism: Mus musculus.
Gene products: Ift20, Spata1, Zp3r

Activities:
1. activity of Ift20 [PMID 31816150]
   is causally upstream of or within spermatogenesis [PMID 31816150]

2. protein binding, enabled by Spata1 [PMID 31816150]

3. protein binding, enabled by Ift20 [PMID 31816150]
Other statements:
- Ift20 (located in acrosomal vesicle (part of spermatid)) [PMID 31816150]
- Ift20 (located in cytoplasmic vesicle (part of spermatid)) [PMID 31816150]
- Spata1 (located in acrosomal vesicle (part of spermatid)) [PMID 31816150]
- Spata1 (located in cytoplasmic vesicle) [PMID 31816150]
- Spata1 (located in not acrosomal vesicle (part of sperm)) [PMID 31816150]
- Zp3r (located in cytoplasmic vesicle (part of spermatid)) [PMID 31816150]